Regulon: GabR regulon
Species: Ralstonia solanacearum GMI1000
Database: RegPrecise 3
Biological process: Gamma-aminobutyrate utilization
Effector: Gamma-aminobutyric acid
Regulator family: GntR/MocR
Regulator locus tag: RS01853
Regulog: GabR - Ralstonia
Regulator type: Transcription factor
Size: 6 genes in 2 operons
Method: comparative genomics reconstruction; positions are relative to the first gene's start codon

Regulated operons:
- gabT-gabD. Site: ATTGGCTC-(15)-ATTGGGTC-(10)-GGGCCAAT at -97 (score 13.1). Genes: gabT (RSc0029): Gamma-aminobutyrate:alpha-ketoglutarate aminotransferase (EC 2.6.1.19); gabD (RSc0028): Succinate-semialdehyde dehydrogenase [NADP+] (EC 1.2.1.16).
- gbtA-gbtD-gbtB-gbtC. Site: AATGGCTC-(15)-ATTGGGTC-(8)-AAGACCAT at -131 (score 12.4). Genes: gbtA (RS02922): Predicted gamma-aminobutyrate ABC transporter, ATP-binding component; gbtD (RS02921): Predicted gamma-aminobutyrate ABC transporter, periplasmic binding protein; gbtB (RS02920): Predicted gamma-aminobutyrate ABC transporter, permease component; gbtC (RS02919): Predicted gamma-aminobutyrate ABC transporter, permease component.
